Organism: Rickettsia conorii (strain ATCC VR-613 / Malish 7)

Sub-pathway: L-isoleucine from 2-oxobutanoate
Step 4 of 4: Probable branched-chain-amino-acid aminotransferase, gene ilvE (RC0594), UniProt Q92I26, EC 2.6.1.42
  L-leucine + 2-oxoglutarate = 4-methyl-2-oxopentanoate + L-glutamate [RHEA:18321]
  L-isoleucine + 2-oxoglutarate = (S)-3-methyl-2-oxopentanoate + L-glutamate [RHEA:24801]
  L-valine + 2-oxoglutarate = 3-methyl-2-oxobutanoate + L-glutamate [RHEA:24813]
  Cofactors: pyridoxal 5'-phosphate

Pathway: L-isoleucine biosynthesis (amino-acid biosynthesis) in Rickettsia conorii (strain ATCC VR-613 / Malish 7).
